Organism: Bacillus subtilis 168
Source: BsubCyc 2.6

Reaction steps:
1. ATP + UTP + L-glutamine + H2O => 2 H+ + ADP + phosphate + CTP + L-glutamate (EC 6.3.4.2)
   enzyme: CTP synthetase, encoded by pyrG (BSU37150)
2. 2 H2O + CTP => 2 H+ + 2 phosphate + CMP (EC 3.6.1.5)
   enzyme: CTP phosphohydrolase, encoded by rppH (BSU30630); cofactors: Mg2+; evidence: experimental, PMID 15576788
3. 2 H2O + UTP => 2 H+ + 2 phosphate + UMP (EC 3.6.1.5)
   enzyme: UTP phosphohydrolase, encoded by rppH (BSU30630); cofactors: Mg2+; evidence: experimental, PMID 15576788

Genes (2): pyrG, rppG

The pathway described above is: UTP and CTP dephosphorylation II

Identifier: PWY-7177
Synonyms: pyrimidine nucleotides dephosphorylation
Pathway class: Pyrimidine Ribonucleoside Degradation
Linked pathways: uridine -> pyrimidine ribonucleosides degradation

Summary:
The key enzyme of this pathway is apyrase (EC 3.6.1.5). Apyrases are active against both di- and triphosphate nucleotides (NDPs and NTPs) and hydrolyze NTPs to nucleotide monophosphates (NMPs) in two distinct successive phosphate-releasing steps, with NDPs as intermediates. They are widely distributed in eukaryotic cells from yeast [PMID 10409709] to mammals [PMID 9556635], but similar enzymes have also been reported in bacteria [PMID 15576788]. They differ from ATPases, which specifically hydrolyze ATP, by hydrolyzing both ATP and ADP (although the relative rates of ATP and ADP hydrolysis differ depending on the species) [PMID 8611638]. Apyrases can be divided into ecto-apyrases, in which the catalytic domain is outside the cell [PMID 7721538], and endo-apyrases, with the catalytic site inside the cell [PMID 8611638]. Ecto-apyrases participate in neurotransmission, blood platelet aggregation, and pressure regulation. Endo-apyrases are involved in protein glycosylation and sugar level control and in regulation of membrane integrity. 

Apyrases are well studied in lower [PMID 8703025, 10409709, 12686557] and higher eukaryotes [PMID 9364474, 11985621, 15122917, 16752921], and less so in plants [PMID 8579614, 17434987]. They appear to be absent from bacteria and archaea.

Apyrases are involved in many functions, and the pathway may be utilized in different capacities depending on specific cases. One case that has been studied involves protein and lipid glycosylation within the Golgi apparatus. NDP-sugars are synthesized in the cytosol and translocated into the Golgi lumen via specific membrane carriers. After transfer of sugar residues to proteins and lipids by galactosyltransferases, the resulting NDPs is likely hydrolyzed by the apyrases to NMPs. In this way, the NDPs, which are highly inhibitory to galactosyltransferases, do not accumulate in the lumen of the Golgi apparatus. The NMPs then exit the Golgi lumen by exchange with new cytosolic NDP-sugars via an anti-porter [PMID 9204706, 10409709].
